Pathway: phosphatidylethanolamine biosynthesis
Organism: Anaplasma marginale (strain St. Maries)

Class: Phospholipid metabolism

Sub-pathway: phosphatidylethanolamine from CDP-diacylglycerol
Step 2 of 2: Phosphatidylserine decarboxylase proenzyme, gene psd (AM463), UniProt Q5PB25, EC 4.1.1.65
  a 1,2-diacyl-sn-glycero-3-phospho-L-serine + H(+) = a 1,2-diacyl-sn-glycero-3-phosphoethanolamine + CO2 [RHEA:20828]
  Cofactors: pyruvate
  Location: Cell membrane; Peripheral membrane protein
  Function: Catalyzes the formation of phosphatidylethanolamine (PtdEtn) from phosphatidylserine (PtdSer).
  Evidence for the pathway: by sequence model
